Ortholog: pyruvyltransferase
KEGG ortholog K13665
Symbol: gumL

Pathways
* Exopolysaccharide biosynthesis (map00543)

References
* Vorholter FJ et al. The genome of Xanthomonas campestris pv. campestris B100 and its use for the reconstruction of metabolic pathways involved in xanthan biosynthesis. J Biotechnol 134:33-45 (2008) PMID:18304669
